MNXR118043: (3S)-3-hydroxyretinol isomerase

Reaction: a (3S)-11-cis-3-hydroxyretinol-[retinoid-binding protein] = a (3S)-all-trans-3-hydroxyretinol-[retinoid-binding protein]
Not balanced or not checked.
Compounds:
- a (3S)-11-cis-3-hydroxyretinol-[retinoid-binding protein] (MNXM97419; metacycM:3S-11-cis-3-hydroxyretinol-RBPs), C20H30O2*, charge 0, SMILES [*]~OC/C=C(C)/C=C\C=C(C)\C=C\C1=C(C)C[C@H](O)CC1(C)C
- a (3S)-all-trans-3-hydroxyretinol-[retinoid-binding protein] (MNXM97420; metacycM:3S-all-trans-3-hydroxyretinol-RBPs), C20H30O2*, charge 0, SMILES [*]~OC/C=C(C)/C=C/C=C(C)/C=C/C1=C(C)C[C@H](O)CC1(C)C
EC numbers: 5.3.3; 5.3.3.-

The same reaction in each source database:
- MetaCyc RXN-13359 ((3S)-3-hydroxyretinol isomerase): a (3S)-all-trans-3-hydroxyretinol-[retinoid-binding protein] => a (3S)-11-cis-3-hydroxyretinol-[retinoid-binding protein]
- ModelSEED rxn23617 ((3S)-3-hydroxyretinol isomerase; RXN-13359.c): 3S-all-trans-3-hydroxyretinol-RBPs = 3S-11-cis-3-hydroxyretinol-RBPs
